Pyruvic acid Drug Metabolism Action Pathway (PW144265)

Organism: Homo sapiens
Category: Drug Action

Compounds and other labels in the diagram:
Pyruvic acid